# hsa-miR-30d-3p

Organism: Homo sapiens
Source: DIANA-TarBase

Experimentally supported targets (145):
- TPM4 (tropomyosin 4)
- ZFTA (zinc finger translocation associated)
- HACD3 (3-hydroxyacyl-CoA dehydratase 3)
- TAOK1 (TAO kinase 1)
- AKAP11 (A-kinase anchoring protein 11)
- HSPA4 (heat shock protein family A (Hsp70) member 4)
- SETX (senataxin)
- SOWAHC (sosondowah ankyrin repeat domain family member C)
- SF3B1 (splicing factor 3b subunit 1)
- POGZ (pogo transposable element derived with ZNF domain)
- LYRM2 (LYR motif containing 2)
- KPNA2 (karyopherin subunit alpha 2)
- TCTA (T cell leukemia translocation altered)
- ANKLE2 (ankyrin repeat and LEM domain containing 2)
- TMEM167A (transmembrane protein 167A)
- UBN2 (ubinuclein 2)
- CXADR (CXADR cell adhesion molecule)
- TSC22D3 (TSC22 domain family member 3)
- CSTF2T (cleavage stimulation factor subunit 2 tau variant)
- STK38L (serine/threonine kinase 38 like)
- TSPAN5 (tetraspanin 5)
- RBM6 (RNA binding motif protein 6)
- PRUNE2 (prune homolog 2 with BCH domain)
- DCUN1D3 (defective in cullin neddylation 1 domain containing 3)
- CYP2R1 (cytochrome P450 family 2 subfamily R member 1)
- PLAG1 (PLAG1 zinc finger)
- PM20D2 (peptidase M20 domain containing 2)
- STAU1 (staufen double-stranded RNA binding protein 1)
- RB1 (RB transcriptional corepressor 1)
- OTUD6B (OTU deubiquitinase 6B)
- ZNF714 (zinc finger protein 714)
- LMAN1 (lectin, mannose binding 1)
- RNF217 (ring finger protein 217)
- SYT16 (synaptotagmin 16)
- SYNJ2 (synaptojanin 2)
- SPRYD4 (SPRY domain containing 4)
- USP48 (ubiquitin specific peptidase 48)
- EHF (ETS homologous factor)
- AKAP9 (A-kinase anchoring protein 9)
- INSR (insulin receptor)
- JRK (Jrk helix-turn-helix protein)
- SGK1 (serum/glucocorticoid regulated kinase 1)
- PMPCB (peptidase, mitochondrial processing subunit beta)
- PRRC2B (proline rich coiled-coil 2B)
- POLR3D (RNA polymerase III subunit D)
- PRDM2 (PR/SET domain 2)
- TOB1 (transducer of ERBB2, 1)
- FBXO22 (F-box protein 22)
- RNF213 (ring finger protein 213)
- MFF (mitochondrial fission factor)
- POU2F2 (POU class 2 homeobox 2)
- SH3GL1 (SH3 domain containing GRB2 like 1, endophilin A2)
- PRKAA1 (protein kinase AMP-activated catalytic subunit alpha 1)
- FAM193A (family with sequence similarity 193 member A)
- TMEM87A (transmembrane protein 87A)
- ELF1 (E74 like ETS transcription factor 1)
- KMT2C (lysine methyltransferase 2C)
- MAPKAPK2 (MAPK activated protein kinase 2)
- ANKRD49 (ankyrin repeat domain 49)
- TNRC6A (trinucleotide repeat containing adaptor 6A)
- ARID4A (AT-rich interaction domain 4A)
- NCOA2 (nuclear receptor coactivator 2)
- MAP3K20 (mitogen-activated protein kinase kinase kinase 20)
- TNFSF10 (TNF superfamily member 10)
- PDE10A (phosphodiesterase 10A)
- SKIC3 (SKI3 subunit of superkiller complex)
- SBNO1 (strawberry notch homolog 1)
- ZNF451 (zinc finger protein 451)
- ME2 (malic enzyme 2)
- PRKDC (protein kinase, DNA-activated, catalytic subunit)
- IGBP1 (immunoglobulin binding protein 1)
- XPO7 (exportin 7)
- PRXL2A (peroxiredoxin like 2A)
- LCOR (ligand dependent nuclear receptor corepressor)
- ZSCAN23 (zinc finger and SCAN domain containing 23)
- RAPGEF2 (Rap guanine nucleotide exchange factor 2)
- SRSF4 (serine and arginine rich splicing factor 4)
- PSKH2 (protein serine kinase H2)
- GCN1 (GCN1 activator of EIF2AK4)
- ANKRD13A (ankyrin repeat domain 13A)
- WDR36 (WD repeat domain 36)
- ZBTB41 (zinc finger and BTB domain containing 41)
- RGS2 (regulator of G protein signaling 2)
- ZBTB38 (zinc finger and BTB domain containing 38)
- TRAPPC11 (trafficking protein particle complex subunit 11)
- NPAT (nuclear protein, coactivator of histone transcription)
- AHI1 (Abelson helper integration site 1)
- KLHL20 (kelch like family member 20)
- ATRX (ATRX chromatin remodeler)
- DNAJB4 (DnaJ heat shock protein family (Hsp40) member B4)
- LMNB1 (lamin B1)
- PDGFC (platelet derived growth factor C)
- DCK (deoxycytidine kinase)
- AK6 (adenylate kinase 6)
- KIF5B (kinesin family member 5B)
- SACS (sacsin molecular chaperone)
- WDR76 (WD repeat domain 76)
- TYMS (thymidylate synthetase)
- CPEB2 (cytoplasmic polyadenylation element binding protein 2)
- SESTD1 (SEC14 and spectrin domain containing 1)
- SGMS2 (sphingomyelin synthase 2)
- ITPRID2 (ITPR interacting domain containing 2)
- RALGPS2 (Ral GEF with PH domain and SH3 binding motif 2)
- ATL3 (atlastin GTPase 3)
- CNTN1 (contactin 1)
- DNMT3A (DNA methyltransferase 3 alpha)
- RAB2A (RAB2A, member RAS oncogene family)
- TET2 (tet methylcytosine dioxygenase 2)
- VKORC1L1 (vitamin K epoxide reductase complex subunit 1L1)
- AHR (aryl hydrocarbon receptor)
- MTMR10 (myotubularin related protein 10)
- CELF2 (CUGBP Elav-like family member 2)
- CCND2 (cyclin D2)
- AIMP1 (aminoacyl tRNA synthetase complex interacting multifunctional protein 1)
- WLS (Wnt ligand secretion mediator)
- AVL9 (AVL9 cell migration associated)
- MACC1 (MET transcriptional regulator MACC1)
- SMIM13 (small integral membrane protein 13)
- TRUB1 (TruB pseudouridine synthase family member 1)
- IVNS1ABP (influenza virus NS1A binding protein)
- NR1D2 (nuclear receptor subfamily 1 group D member 2)
- PHF3 (PHD finger protein 3)
- PIP4K2A (phosphatidylinositol-5-phosphate 4-kinase type 2 alpha)
- CHD9 (chromodomain helicase DNA binding protein 9)
- RSF1 (remodeling and spacing factor 1)
- TCF25 (TCF25 ribosome quality control complex subunit)
- PHC3 (polyhomeotic homolog 3)
- ATF2 (activating transcription factor 2)
- FXR1 (FMR1 autosomal homolog 1)
- WSB2 (WD repeat and SOCS box containing 2)
- FAM117B (family with sequence similarity 117 member B)
- ALS2 (alsin Rho guanine nucleotide exchange factor ALS2)
- DDX17 (DEAD-box helicase 17)
- SCRN3 (secernin 3)
- LSG1 (large 60S subunit nuclear export GTPase 1)
- SAMD9 (sterile alpha motif domain containing 9)
- CBX5 (chromobox 5)
- DNAJC3 (DnaJ heat shock protein family (Hsp40) member C3)
- ZSCAN29 (zinc finger and SCAN domain containing 29)
- SELENOW (selenoprotein W)
- BAZ1A (bromodomain adjacent to zinc finger domain 1A)
- TMF1 (TATA element modulatory factor 1)
- IL18R1 (interleukin 18 receptor 1)
- CKAP4 (cytoskeleton associated protein 4)
- NAA50 (N-alpha-acetyltransferase 50, NatE catalytic subunit)
